RIDER_UNIUNICONAZOLE-P_PKL_DN
Arabidopsis thaliana, PlantGSEA

Down-regulated on  exhibit uniconazole-P-dependent and PKL-dependent transcription based on the criteria Wt vs. Upkl p < 0.05 ?? Pkl vs. Upkl p < 0.05 ?? Uwt vs. Upkl p < 0.05) and for which the corresponding transcript level is not elevated two-fold or more. (Table S3 PubmedID:12834400)

In angiosperms, germination represents an important developmental transition during which embryonic identity is repressed and vegetative identity emerges. PICKLE (PKL) encodes a CHD3-chromatin remodeling factor necessary for the repression of expression of LEAFY COTYLEDON1 (LEC1), a central regulator of embryogenesis. A candiDate gene approach and microarray analysis identified nine additional genes that exhibit PKL-dependent repression of expression during germination. Transcripts for all three LEAFY COTYLEDON genes, LEC1, LEC2, and FUS3, exhibit PKL-dependent repression, and all three transcripts are elevated more than 100-fold in pkl primary roots that inappropriately express embryonic traits (ˇ°pickle rootsˇ±). Three other genes that exhibit PKL-dependent regulation have expression patterns correlated with zygotic or somatic embryogenesis, and one gene encodes a putative LIM domain transcriptional regulator that is preferentially expressed in siliques. Genes that exhibit PKL-dependent repression during germination are not necessarily regulated by PKL at other points in development. Our Data suggest that PKL selectively regulates a suite of genes during germination to repress embryonic identity. In particular, we propose that PKL acts as a master regulator of the LEAFY COTYLEDON genes, and that joint derepression of these genes is likely to contribute substantially to expression of embryonic identity in pkl seedlings

Authors: Liming Lai and Xijin Ge
Collection: Literature

Genes (67):
AO1, AT1G05510, AT1G09460, AT1G09750, AT1G54860, AT1G62510, AT1G74470, AT1G78830, AT2G03750, AT2G25980, AT2G28790, AT2G32040, AT2G45180, AT2G46230, AT3G52500, AT4G15160, AT4G26130, AT4G34630, AT4G37550, AT4G37560, AT5G11720, ATL6, AUX1, C/VIF2, CAT3,
CYSC1, DYL1, EXO, EXPA1, FLA16, FRO2, G6PD6, GA3, GA3OX2, GH9B1, GLL22, GPT2, GS2, GSTF7, GSTF8, JAL34, KCS10, KCS11, KCS8, LCR67, OLEO2, OLEO4, P4H5, PBC1, PG2,
PME1, PRXR1, PSAG, PUMP1, RAB18, RD2, RGA1, ROPGEF1, RPS5B, SAL1, SDF2, SESA1, SMT3, SPT, STH, TIP3;1, UGT71C1
